Chorismate biosynthesis in Streptococcus pneumoniae serotype 19F (strain G54)

Class: Metabolic intermediate biosynthesis

Sub-pathway: chorismate from D-erythrose 4-phosphate and phosphoenolpyruvate
Step 2 of 7: 3-dehydroquinate synthase, gene aroB (SPG_1316), UniProt B5E5N3, EC 4.2.3.4
  7-phospho-2-dehydro-3-deoxy-D-arabino-heptonate = 3-dehydroquinate + phosphate [RHEA:21968]
  Cofactors: Co(2+), Zn(2+), NAD(+)
  Location: Cytoplasm
  Function: Catalyzes the conversion of 3-deoxy-D-arabino-heptulosonate 7-phosphate (DAHP) to dehydroquinate (DHQ).
  Evidence for the pathway: by sequence model
Step 3 of 7: 3-dehydroquinate dehydratase, gene aroD (SPG_1318), UniProt B5E5N5, EC 4.2.1.10
  3-dehydroquinate = 3-dehydroshikimate + H2O [RHEA:21096]
  Evidence for the pathway: by sequence model
Step 4 of 7: Shikimate dehydrogenase (NADP(+)), gene aroE (SPG_1317), UniProt B5E5N4, EC 1.1.1.25
  shikimate + NADP(+) = 3-dehydroshikimate + NADPH + H(+) [RHEA:17737]
  Evidence for the pathway: by sequence model
Step 6 of 7: 3-phosphoshikimate 1-carboxyvinyltransferase, gene aroA (SPG_1312), UniProt B5E5M9, EC 2.5.1.19
  3-phosphoshikimate + phosphoenolpyruvate => 5-O-(1-carboxyvinyl)-3-phosphoshikimate + phosphate [RHEA:21256]
  Location: Cytoplasm
  Function: Catalyzes the transfer of the enolpyruvyl moiety of phosphoenolpyruvate (PEP) to the 5-hydroxyl of shikimate-3-phosphate (S3P) to produce enolpyruvyl shikimate-3-phosphate and inorganic phosphate.
  Evidence for the pathway: by sequence model
Step 7 of 7: Chorismate synthase, gene aroC (SPG_1315), UniProt B5E5N2, EC 4.2.3.5
  5-O-(1-carboxyvinyl)-3-phosphoshikimate = chorismate + phosphate [RHEA:21020]
  Cofactors: FMNH2
  Function: Catalyzes the anti-1,4-elimination of the C-3 phosphate and the C-6 proR hydrogen from 5-enolpyruvylshikimate-3-phosphate (EPSP) to yield chorismate, which is the branch point compound that serves as the starting substrate for the three terminal pathways of aromatic amino acid biosynthesis. This reaction introduces a second double bond into the aromatic ring system.
  Evidence for the pathway: by sequence model
